RHEA:45200: 5-methyltetrahydrofolate:corrinoid/iron-sulfur protein Co-methyltransferase

Enzyme classification: EC 2.1.1.258, 5-methyltetrahydrofolate:corrinoid/iron-sulfur protein Co-methyltransferase
Equation: methyl-Co(III)-[corrinoid Fe-S protein] + (6S)-5,6,7,8-tetrahydrofolate = Co(I)-[corrinoid Fe-S protein] + (6S)-5-methyl-5,6,7,8-tetrahydrofolate + H(+)
Left side:
- methyl-Co(III)-[corrinoid Fe-S protein]: GENERIC:11111; reactive part methyl-Co(III) (CHEBI:85035)
- (6S)-5,6,7,8-tetrahydrofolate [(6S)-5,6,7,8-tetrahydrofolate(2−)]: CHEBI:57453; formula C19H21N7O6, charge -2; SMILES Nc1nc2c(c(=O)[nH]1)N[C@@H](CNc1ccc(C(=O)N[C@@H](CCC(=O)[O-])C(=O)[O-])cc1)CN2
Right side:
- Co(I)-[corrinoid Fe-S protein]: GENERIC:11110; reactive part Co(+) (CHEBI:85033)
- (6S)-5-methyl-5,6,7,8-tetrahydrofolate [(6S)-5-methyltetrahydrofolate(2−)]: CHEBI:18608; formula C20H23N7O6, charge -2; SMILES CN1c2c(nc(N)[nH]c2=O)NC[C@@H]1CNc1ccc(C(=O)N[C@@H](CCC(=O)[O-])C(=O)[O-])cc1
- H(+) [hydron]: CHEBI:15378; formula H, charge 1; SMILES [H+]
Reaction SMILES (left to right): C[Co+2].NC1=NC2=C(N[C@@H](CNC3=CC=C(C(=O)N[C@@H](CCC(=O)[O-])C(=O)[O-])C=C3)CN2)C(=O)N1>>[Co+].CN1C2=C(N=C(N)NC2=O)NC[C@@H]1CNC1=CC=C(C(=O)N[C@@H](CCC(=O)[O-])C(=O)[O-])C=C1.[H+]
Status: approved, chemically balanced.
Gene Ontology function: GO:0102036 methyltetrahydrofolate:corrinoid/iron-sulfur protein methyltransferase activity
Cross-references: MetaCyc METHCOCLTH-RXN; KEGG R02289
Comment: As the precise nature of the corrinoid is not known, it has not been included in the reactive part of the [corrinoid Fe-S protein] macromolecule.

Enzymes curated in Swiss-Prot (1 proteins, 1 organisms):
- Neomoorella thermoacetica (Clostridium thermoaceticum): acsE, 5-methyltetrahydrofolate:corrinoid/iron-sulfur protein co-methyltransferase (Q46389; experimental; PMID:17172470, PMID:22419154, PMID:7928975)

Literature: PMID:10997901, PMID:7928975, PMID:17172470
